Phosphatidylethanolamine biosynthesis in Rhodococcus opacus (strain B4)

Class: Phospholipid metabolism

Sub-pathway: phosphatidylethanolamine from CDP-diacylglycerol
Step 2 of 2: Phosphatidylserine decarboxylase proenzyme, gene psd (ROP_18750), UniProt C1B0C2, EC 4.1.1.65
  a 1,2-diacyl-sn-glycero-3-phospho-L-serine + H(+) = a 1,2-diacyl-sn-glycero-3-phosphoethanolamine + CO2 [RHEA:20828]
  Cofactors: pyruvate
  Location: Cell membrane; Peripheral membrane protein
  Function: Catalyzes the formation of phosphatidylethanolamine (PtdEtn) from phosphatidylserine (PtdSer).
  Evidence for the pathway: by sequence model
